Ccnd3 (MGI:MGI:88315)
GO-CAM causal activity model. Organism: Mus musculus.

Annotated activities:
- Ccnd3 has cyclin-dependent protein serine/threonine kinase activity [PMID 12130539]
- Ccnd3 acts causally upstream of or within signal transduction [PMID 12130539]
- Ccnd3 acts causally upstream of or within regulation of cell population proliferation [PMID 23109711]
- Ccnd3 acts causally upstream of or within regulation of cell cycle [PMID 11809706]
- Ccnd3 acts causally upstream of or within negative regulation of transcription by RNA polymerase II [PMID 23109711]
- Ccnd3 acts causally upstream of or within T cell proliferation [PMID 14706337]
- Ccnd3 has protein binding; input Ncoa2 [PMID 12130539]
- Ccnd3 has protein binding; input Cdkn1b [PMID 8033213]
- Ccnd3 has protein kinase binding; input Cdk4 [PMID 23109711]
Other statements:
- Ccnd3 (located in nucleus) [PMID 23109711]